gemin5 (ZFIN:ZDB-GENE-031112-9)
GO-CAM causal activity model. Organism: Danio rerio.

Annotated activities:
- gemin5 acts causally upstream of or within T cell differentiation [PMID 27880902]